Pathway figure: Linear modules for conversion of glucose
Paper: Modules for in vitro metabolic engineering: Pathway assembly for bio-based production of value-added chemicals. Hironori Taniguchi, et al. Synth Syst Biotechnol. 2017 Jun;2(2):65-74. PMC5636945, F1
Automatic matches of the figure's words to Homo sapiens gene names (unchecked): GRN, HPR, TTN

Caption: Linear modules for conversion of glucose. Linear modules for glucose conversion to pyruvate (A) and complete oxidation of glucose (B). Input and output are represented by red and blue, respectively. Chimeric Embden Meyerhof Pathway and Minimized Reaction Cascades are indicated by yellow and green arrows, respectively. The native segment of Embden-Meyerhof pathway is shown in black dotted lines. Glu, glucose; G6P, glucose 6-phosphate; F6P, fructose 6-phosphate; FBP, fructose 1,6-bisphosphate; GAP, glyceraldehyde 3-phosphate; DHAP, dihydroxyacetone phosphate; 3-PG, 3-phosphoglycerate; 1,3-PG, 1,3-bisphosphoglycerate; 2-PG, 2-phosphoglycerate; PEP, phosphoenolpyruvate; Pyr, pyruvate; GCN, gluconate; KDG, 2-keto-3-desoxy-gluconate; GAD, glyceraldehyde; GRT, glycerate; GNL, gluconolactone; GRN, glucuronic acid; TTN, tartronate; HPR, hydroxypyruvate; MOL, mesoxalate; GOL, glyoxylate; OXL, oxalate.
